The proposed mechanism by which B. adolescentis ameliorates colon senescence
Heat-inactivated Bifidobacterium adolescentis ameliorates colon senescence through Paneth-like-cell-mediated stem cell activation. Yadong Qi, et al. Nat Commun. 2023;14(NA):6121. PMC10542354, F9

The proposed scheme shows that B. adolescentis ameliorates senescent colon and intestinal integrity by promoting ISCs regeneration via the PLCs-mediated Wnt/β-catenin pathway. SPS soluble polysaccharides, ISC intestinal stem cells, B.a Bifidobacterium adolescentis.

Possible Homo sapiens genes, matched automatically to the figure's text: WNT3A, CTNNB1, HSPG2, PLCE1, PLCZ1, PLCB1, PLCB2, PLCB3, PLCB4, PLCD1, PLCD3, PLCD4, PLCG1, PLCG2, WNT1, WNT2, WNT2B, WNT3, WNT4, WNT6, WNT7A, WNT7B, WNT8A, WNT8B, WNT9A, WNT9B, WNT10A, WNT10B, WNT11, WNT16, WNT5A, WNT5B, SMS, TBX4, SEPHS1, PDSS1
